MiR-1 targets the calcineurin–NFAT signaling pathway; miR-1 plays a protective role in cardiac hypertrophy by decreasing the expression of NFAT
MicroRNAs in Cardiac Hypertrophy. Nadine Wehbe, et al. Int J Mol Sci. 2019 Oct;20(19):4714. PMC6801828, F2

MiR-1 targets the calcineurin–NFAT signaling pathway; miR-1 plays a protective role in cardiac hypertrophy by decreasing the expression of NFAT. An increase in intracellular calcium ion levels activates the CaM–calcineurin complex, which dephosphorylates NFAT, leading to its translocation into the nucleus. In the nucleus, expression of NFAT increases the transcription of hypertrophic genes, resulting in cardiac hypertrophy. CaM: calmodulin; IP3R: inositol 1,4,5-triphosphate receptor; LTCC: L-type calcium channel; RYR: ryanodine receptor; SR: sarcoplasmic reticulum.
